12-Keto-leukotriene B4
KEGG compound C05949
Also called: 12-Keto-LTB4; 5-Hydroxy-12-oxo-Delta5,8,11,14-eicosapolyenoic acid

Properties:
  Formula: C20H30O4
  Exact mass: 334.2144
  Mol weight: 334.45

Reactions:
  Leukotriene B4 + NAD+ <=> 12-Keto-leukotriene B4 + H+ + NADH (R03863, EC 1.3.1.48)
  Leukotriene B4 + NADP+ <=> 12-Keto-leukotriene B4 + H+ + NADPH (R03864, EC 1.3.1.48)

Pathways:
  Arachidonic acid metabolism (map00590)

Classification:
  Lipids > FA  Fatty acyls > FA03 Eicosanoids > FA0302 Leukotrienes

Cross-references:
  PubChem: 8233
  ChEBI: 27814
  LIPIDMAPS: LMFA03020024
  J-GLOBAL: J662.082E
